Increase, Hyperplasia (forestomach epithelial cells) leads to Increase, Papillomas/carcinomas (squamous cells)
Key event relationship 783, AOP-Wiki
Upstream event: Increase, Hyperplasia (forestomach epithelial cells)
Downstream event: Increase, Papillomas/carcinomas (squamous cells)

Part of:
- Epithelial cytotoxicity leading to forestomach tumors (in mouse and rat) (AOP 115)